MNXR195424: reaction in the MetaNetX namespace

Reaction: aldehydo-D-glucose (MNXM1364062) + phosphate (MNXM9) = aldehydo-D-glucose 6-phosphate (MNXM1364110) + H2O (WATER)
Mass and charge balanced.
Compounds:
- aldehydo-D-glucose (MNXM1364062; chebi:42758), C6H12O6, charge 0, SMILES O=C[C@H](O)[C@@H](O)[C@H](O)[C@H](O)CO
- phosphate (MNXM9; chebi:43474), HO4P, charge -2, SMILES [H]OP(=O)([O-])[O-]
- aldehydo-D-glucose 6-phosphate (MNXM1364110; chebi:57584), C6H11O9P, charge -2, SMILES O=C[C@H](O)[C@@H](O)[C@H](O)[C@H](O)COP(=O)([O-])[O-]
- H2O (WATER; mnx:WATER), H2O, charge 0, SMILES [H]O[H]
EC numbers: 3.1.3

The same reaction in each source database:
- MetaCyc RXN0-7362: D-glucose 6-phosphate + H2O => D-glucose + phosphate
